Organism: Homo sapiens

Complexes listed under this subunit:
HT_DM_Cluster173: AKR1B10, AKR1A1, AKR1B1, AKR1C4, AKR1C3, AKR1D1, AKR1C2, AKR1C1, PPA1, [this subunit], FKBP14, FKBP7 [Compleat; PMID 22036573]

Subunit: PPA2